Relations of Homo sapiens L-lysinium(1+) in Recon X, through Pathway Commons
Pathway Commons derived these pairs by rule from the database's reactions. Any PMIDs belong to those reactions, and may not test the pair.

L-lysinium(1+) is produced from Apotransferrin [PMID 17466261]; Lipoyllysine [PMID 2502979]; Prothrombin [PMID 17466261]; apo-[acyl-carrier protein] [PMID 17466261]; biocytin [PMID 5867120, 6883721, 7509806, 7758201, 8001986, 8593541 and 4 more]; deoxyhypusine [PMID 9188485]; trimethylenediaminium [PMID 9188485].
L-lysinium(1+) is used to produce 6-amino-2-oxohexanoic acid [PMID 6811962, 10485319, 10772957]; Apotransferrin [PMID 911815, 10049700, 10574970, 11389679, 11557028, 11564694 and 4 more]; L-saccharopinate(1-) [PMID 10775527]; Lipoyllysine [PMID 2502979]; Prothrombin [PMID 911815, 10049700, 10574970, 11389679, 11557028, 11564694 and 4 more]; adenosine 5'-monophosphate [PMID 911815, 1874447, 1998498, 2176490, 2785919, 3170595 and 23 more]; ammonium [PMID 6811962, 10485319, 10772957]; apo-[acyl-carrier protein] [PMID 911815, 10049700, 10574970, 11389679, 11557028, 11564694 and 4 more]; deoxyhypusine [PMID 9188485]; hydrogen peroxide [PMID 6811962, 10485319, 10772957]; procollagen L-lysine [PMID 10348987, 14725335]; thioredoxin dithiol [PMID 1874447, 1998498, 2176490, 2785919, 3170595, 10591208 and 8 more]; trimethylenediaminium [PMID 9188485].
L-lysinium(1+) reacts with 2-oxoglutarate(2-) [PMID 6434529, 10775527]; L-alanine [PMID 911815, 1874447, 1998498, 2176490, 2785919, 3170595 and 23 more]; L-argininium(1+) [PMID 911815, 8602861, 8661012, 10049700, 10395894, 10574970 and 15 more]; L-asparagine [PMID 911815, 1874447, 1998498, 2176490, 2785919, 3170595 and 23 more]; L-aspartate(1-) [PMID 911815, 1874447, 1998498, 2176490, 2785919, 3170595 and 23 more]; L-cysteine [PMID 911815, 1874447, 1998498, 2176490, 2785919, 3170595 and 23 more]; L-glutamate(1-) [PMID 911815, 1874447, 1998498, 2176490, 2785919, 3170595 and 23 more]; L-glutamine [PMID 911815, 1874447, 1998498, 2176490, 2785919, 3170595 and 23 more]; L-histidine [PMID 911815, 1874447, 1998498, 2176490, 2785919, 3170595 and 23 more]; L-isoleucine [PMID 911815, 1874447, 1998498, 2176490, 2785919, 3170595 and 23 more]; L-leucine [PMID 911815, 1874447, 1998498, 2176490, 2785919, 3170595 and 23 more]; L-methionine [PMID 911815, 1874447, 1998498, 2176490, 2785919, 3170595 and 23 more]; L-phenylalanine [PMID 911815, 1874447, 1998498, 2176490, 2785919, 3170595 and 23 more]; L-proline [PMID 911815, 1874447, 1998498, 2176490, 2785919, 3170595 and 23 more]; L-serine [PMID 911815, 1874447, 1998498, 2176490, 2785919, 3170595 and 23 more]; L-threonine [PMID 911815, 1874447, 1998498, 2176490, 2785919, 3170595 and 23 more]; L-tryptophan [PMID 911815, 1874447, 1998498, 2176490, 2785919, 3170595 and 23 more]; L-tyrosine [PMID 911815, 1874447, 1998498, 2176490, 2785919, 3170595 and 23 more]; L-valine [PMID 911815, 1874447, 1998498, 2176490, 2785919, 3170595 and 23 more]; glycine [PMID 911815, 1874447, 1998498, 2176490, 2785919, 3170595 and 23 more]; lipoate [PMID 2502979]; spermidine(3+) [PMID 9188485].